Reaction catalysed:
- 5-(methylsulfanyl)-D-ribulose 1-phosphate = 5-methylsulfanyl-2,3-dioxopentyl phosphate + H2O
Rhea reactions: 5-(methylsulfanyl)-D-ribulose 1-phosphate = 5-methylsulfanyl-2,3-dioxopentyl phosphate + H2O (RHEA:15549)
Cofactors recorded on its proteins: Zn(2+) (195), Mg(2+) (10)
Pathways recorded on its proteins:
- Amino-acid biosynthesis; L-methionine biosynthesis via salvage pathway; L-methionine from S-methyl-5-thio-alpha-D-ribose 1-phosphate (217)

Swiss-Prot proteins (195 in 194 organisms):
- Acidiphilium cryptum (strain JF-5): mtnB (A5FUG4)
- Acyrthosiphon pisum (Pea aphid): ACYPI006933 (C4WU37)
- Aedes aegypti (Yellowfever mosquito) (Culex aegypti): AAEL011830 (Q16NX0)
- Ajellomyces capsulatus (strain G186AR / H82 / ATCC MYA-2454 / RMSCC 2432) (Darling's disease fungus) (Histoplasma capsulatum): MDE1 (C0NN25)
- Ajellomyces capsulatus (strain H143) (Darling's disease fungus) (Histoplasma capsulatum): MDE1 (C6H2R1)
- Ajellomyces dermatitidis (strain ER-3 / ATCC MYA-2586) (Blastomyces dermatitidis): MDE1 (C5GGA4)
- Alcanivorax borkumensis (strain ATCC 700651 / DSM 11573 / NCIMB 13689 / SK2): mtnB (Q0VPK5)
- Anopheles gambiae (African malaria mosquito): AGAP000470 (Q7PS09)
- Aquarana catesbeiana (American bullfrog) (Rana catesbeiana): apip (C1C4M8)
- Aquifex aeolicus (strain VF5): mtnB (O67788)
- Arabidopsis thaliana (Mouse-ear cress): At5g53850 (Q9FN41)
- Arthroderma otae (strain ATCC MYA-4605 / CBS 113480) (Microsporum canis): MDE1 (C5FEJ4)
- Aspergillus clavatus (strain ATCC 1007 / CBS 513.65 / DSM 816 / NCTC 3887 / NRRL 1 / QM 1276 / 107): mde1 (A1CIK4)
- Aspergillus fischeri (strain ATCC 1020 / DSM 3700 / CBS 544.65 / FGSC A1164 / JCM 1740 / NRRL 181 / WB 181) (Neosartorya fischeri): mde1 (A1CW59)
- Aspergillus flavus (strain ATCC 200026 / FGSC A1120 / IAM 13836 / NRRL 3357 / JCM 12722 / SRRC 167): mde1 (B8NSW2)
- Aspergillus fumigatus (strain ATCC MYA-4609 / CBS 101355 / FGSC A1100 / Af293) (Neosartorya fumigata): mde1 (Q4WQH4)
- Aspergillus fumigatus (strain CBS 144.89 / FGSC A1163 / CEA10) (Neosartorya fumigata): mde1 (B0Y4N9)
- Aspergillus nidulans (strain FGSC A4 / ATCC 38163 / CBS 112.46 / NRRL 194 / M139) (Emericella nidulans): mde1 (Q5B787)
- Aspergillus niger (strain ATCC MYA-4892 / CBS 513.88 / FGSC A1513): mde1 (A2Q9M4)
- Aspergillus oryzae (strain ATCC 42149 / RIB 40) (Yellow koji mold): mde1 (Q2UUH5)
- Aspergillus terreus (strain NIH 2624 / FGSC A1156): mde1 (Q0CT19)
- Azotobacter vinelandii (strain DJ / ATCC BAA-1303): mtnB (C1DHH0)
- Bacillus anthracis: mtnB (Q81MJ0)
- Bacillus anthracis (strain A0248): mtnB (C3P747)
- Bacillus anthracis (strain CDC 684 / NRRL 3495): mtnB (C3LIA8)
- Bacillus cereus (strain 03BB102): mtnB (C1EQR3)
- Bacillus cereus (strain AH187): mtnB (B7HN16)
- Bacillus cereus (strain AH820): mtnB (B7JL18)
- Bacillus cereus (strain ATCC 10987 / NRS 248): mtnB (Q731R0)
- Bacillus cereus (strain ATCC 14579 / DSM 31 / CCUG 7414 / JCM 2152 / NBRC 15305 / NCIMB 9373 / NCTC 2599 / NRRL B-3711): mtnB (Q819E6)
- Bacillus cereus (strain B4264): mtnB (B7H929)
- Bacillus cereus (strain G9842): mtnB (B7IWF0)
- Bacillus cereus (strain Q1): mtnB (B9IWQ1)
- Bacillus cereus (strain ZK / E33L): mtnB (Q635P1)
- Bacillus cytotoxicus (strain DSM 22905 / CIP 110041 / 391-98 / NVH 391-98): mtnB (A7GS62)
- Bacillus licheniformis (strain ATCC 14580 / DSM 13 / JCM 2505 / CCUG 7422 / NBRC 12200 / NCIMB 9375 / NCTC 10341 / NRRL NRS-1264 / Gibson 46): mtnB/mtnX (Q65KJ7)
- Bacillus mycoides (strain KBAB4) (Bacillus weihenstephanensis): mtnB (A9VFE1)
- Bacillus pumilus (strain SAFR-032): mtnB (A8FCH0)
- Bacillus subtilis (strain 168): mtnB (O31668)
- Bacillus thuringiensis (strain Al Hakam): mtnB (A0RI44)
- Bacillus thuringiensis subsp. konkukian (strain 97-27): mtnB (Q6HEC7)
- Bacillus velezensis (strain DSM 23117 / BGSC 10A6 / LMG 26770 / FZB42) (Bacillus amyloliquefaciens subsp. plantarum): mtnB (A7Z3X6)
- Blastomyces gilchristii (strain SLH14081) (Blastomyces dermatitidis): MDE1 (C5JIC2)
- Bos taurus (Bovine): APIP (Q0VCJ2)
- Botrytis cinerea (strain B05.10) (Noble rot fungus) (Botryotinia fuckeliana): mde1 (A6RI12)
- Bradyrhizobium sp. (strain BTAi1 / ATCC BAA-1182): mtnB (A5EES6)
- Caenorhabditis elegans: ZC373.5 (Q23261)
- Candida albicans (strain SC5314 / ATCC MYA-2876) (Yeast): MDE1 (Q5AG73)
- Candida albicans (strain WO-1) (Yeast): MDE1 (C4YRG6)
- Candida dubliniensis (strain CD36 / ATCC MYA-646 / CBS 7987 / NCPF 3949 / NRRL Y-17841) (Yeast): MDE1 (B9WHK1)
- Candida glabrata (strain ATCC 2001 / BCRC 20586 / JCM 3761 / NBRC 0622 / NRRL Y-65 / CBS 138) (Yeast) (Nakaseomyces glabratus): MDE1 (Q6FJA5)
- Candida tropicalis (strain ATCC MYA-3404 / T1) (Yeast): MDE1 (C5MHJ2)
- Chaetomium globosum (strain ATCC 6205 / CBS 148.51 / DSM 1962 / NBRC 6347 / NRRL 1970) (Soil fungus): MDE1 (Q2HE69)
- Citrobacter koseri (strain ATCC BAA-895 / CDC 4225-83 / SGSC4696): mtnB (A8ANI0)
- Clavispora lusitaniae (strain ATCC 42720) (Yeast) (Candida lusitaniae): MDE1 (C4XXU2)
- Coccidioides posadasii (strain C735) (Valley fever fungus): MDE1 (C5PIC1)
- Coprinopsis cinerea (strain Okayama-7 / 130 / ATCC MYA-4618 / FGSC 9003) (Inky cap fungus) (Hormographiella aspergillata): MDE1 (A8NQV9)
- Cronobacter sakazakii (Enterobacter sakazakii): mtnB (Q3ZUZ8)
- Cronobacter sakazakii (strain ATCC BAA-894) (Enterobacter sakazakii): mtnB (A7MK09)
- Cryptococcus deneoformans (strain B-3501A) (Cryptococcus neoformans var. neoformans serotype D): MDE1 (P0CM15)
- Cryptococcus deneoformans (strain JEC21 / ATCC MYA-565) (Cryptococcus neoformans var. neoformans serotype D): MDE1 (P0CM14)
- Danio rerio (Zebrafish) (Brachydanio rerio): apip (Q66I75)
- Debaryomyces hansenii (strain ATCC 36239 / CBS 767 / BCRC 21394 / JCM 1990 / NBRC 0083 / IGC 2968) (Yeast) (Torulaspora hansenii): MDE1 (Q6BIX5)
- Dictyostelium discoideum (Social amoeba): DDB_G0284915 (Q54NY7)
- Drosophila ananassae (Fruit fly): GF22600 (B3MW09)
- Drosophila erecta (Fruit fly): GG17808 (B3NVZ7)
- Drosophila grimshawi (Hawaiian fruit fly) (Idiomyia grimshawi): GH11851 (B4JLL3)
- Drosophila melanogaster (Fruit fly): CG11134 (Q9VY93)
- Drosophila mojavensis (Fruit fly): GI14333 (B4L8M2)
- Drosophila persimilis (Fruit fly): GL19864 (B4GY79)
- Drosophila pseudoobscura pseudoobscura (Fruit fly): GA10783 (Q29HV4)
- Drosophila sechellia (Fruit fly): GM17635 (B4IG61)
- Drosophila simulans (Fruit fly): GD17142 (B4R4E9)
- Drosophila virilis (Fruit fly): GJ19387 (B4M1W5)
- Drosophila willistoni (Fruit fly): GK25216 (B4NEU3)
- Drosophila yakuba (Fruit fly): GE17104 (B4Q2F5)
- Enterobacter sp. (strain 638): mtnB (A4W7Z4)
- Eremothecium gossypii (strain ATCC 10895 / CBS 109.51 / FGSC 9923 / NRRL Y-1056) (Yeast) (Ashbya gossypii): MDE1 (Q75CP5)
- Esox lucius (Northern pike): apip (C1BYA3)
- Exiguobacterium artemiae (strain DSM 17290 / CCUG 55495 / CIP 109462 / JCM 13490 / 255-15) (Exiguobacterium sibiricum): mtnB (B1YIY0)
- Exiguobacterium sp. (strain ATCC BAA-1283 / AT1b): mtnB (C4KZ52)
- Fusarium vanettenii (strain ATCC MYA-4622 / CBS 123669 / FGSC 9596 / NRRL 45880 / 77-13-4) (Fusarium solani subsp. pisi): MDE1 (C7YHA8)
- Gallus gallus (Chicken): APIP (Q5ZLP2)
- Geobacillus kaustophilus (strain HTA426): mtnB (Q5L1E0)
- Geobacillus sp. (strain WCH70): mtnB (C5D7V1)
- Geobacillus thermodenitrificans (strain NG80-2): mtnB (A4ILL7)
- Gluconacetobacter diazotrophicus (strain ATCC 49037 / DSM 5601 / CCUG 37298 / CIP 103539 / LMG 7603 / PAl5): mtnB (A9H8G1)
- Gluconobacter oxydans (strain 621H) (Gluconobacter suboxydans): mtnB (Q5FRJ3)
- Granulibacter bethesdensis (strain ATCC BAA-1260 / CGDNIH1): mtnB (Q0BPT9)
- Hahella chejuensis (strain KCTC 2396): mtnB (Q2SKZ2)
- Histoplasma mississippiense (Darling's disease fungus): MDE1 (A6RAS3)
- Homo sapiens (Human): APIP (Q96GX9)
- Klebsiella pneumoniae subsp. pneumoniae (strain ATCC 700721 / MGH 78578): mtnB (A6T663)
- Klebsiella variicola (strain 342) (Klebsiella pneumoniae): mtnB (B5XZV4)
- Kluyveromyces lactis (strain ATCC 8585 / CBS 2359 / DSM 70799 / NBRC 1267 / NRRL Y-1140 / WM37) (Yeast) (Candida sphaerica): MDE1 (Q6CMZ9)
- Komagataella phaffii (strain GS115 / ATCC 20864) (Yeast) (Pichia pastoris): MDE1 (C4R7D9)
- Laccaria bicolor (strain S238N-H82 / ATCC MYA-4686) (Bicoloured deceiver) (Laccaria laccata var. bicolor): MDE1 (B0CZ32)
- Lachancea thermotolerans (strain ATCC 56472 / CBS 6340 / NRRL Y-8284) (Yeast) (Kluyveromyces thermotolerans): MDE1 (C5DCA2)
- Leishmania braziliensis: LbrM28_V2.2010 (A4HGN7)
- Leishmania infantum: LinJ28.1900 (A4I3R0)
- Leishmania major: LmjF28.1840 (Q4Q882)
- Leptospira biflexa serovar Patoc (strain Patoc 1 / ATCC 23582 / Paris): mtnB (B0SU49)
- Leptospira biflexa serovar Patoc (strain Patoc 1 / Ames): mtnB (B0SII1)
- Leptospira borgpetersenii serovar Hardjo-bovis (strain JB197): mtnB (Q04NC3)
- Leptospira borgpetersenii serovar Hardjo-bovis (strain L550): mtnB (Q04WK2)
- Leptospira interrogans serogroup Icterohaemorrhagiae serovar Lai (strain 56601): mtnB (Q8EXC1)
- Leptospira interrogans serogroup Icterohaemorrhagiae serovar copenhageni (strain Fiocruz L1-130): mtnB (Q75FG3)
- Lodderomyces elongisporus (strain ATCC 11503 / CBS 2605 / JCM 1781 / NBRC 1676 / NRRL YB-4239) (Yeast) (Saccharomyces elongisporus): MDE1 (A5E3E3)
- Marinobacter nauticus (strain ATCC 700491 / DSM 11845 / VT8) (Marinobacter aquaeolei): mtnB (A1TZ34)
- Methylococcus capsulatus (strain ATCC 33009 / NCIMB 11132 / Bath): mtnB (Q60AP7)
- Meyerozyma guilliermondii (strain ATCC 6260 / CBS 566 / DSM 6381 / JCM 1539 / NBRC 10279 / NRRL Y-324) (Yeast) (Candida guilliermondii): MDE1 (A5DHV9)
- Microcystis aeruginosa (strain NIES-843 / IAM M-2473): mtnB (B0JVQ9)
- Monosiga brevicollis (Choanoflagellate): 29994 (A9VCQ2)
- Mus musculus (Mouse): Apip (Q9WVQ5)
- Naegleria gruberi (Amoeba): NAEGRDRAFT_70372 (D2VN51)
- Nematostella vectensis (Starlet sea anemone): v1g197093 (A7RH72)
- Neurospora crassa (strain ATCC 24698 / 74-OR23-1A / CBS 708.71 / DSM 1257 / FGSC 987): mde-1 (Q7SF46)
- Nocardia farcinica (strain IFM 10152): mtnAB (Q5YQZ6)
- Oryza sativa subsp. indica (Rice): OsI_36120 (B8BKI7)
- Oryza sativa subsp. japonica (Rice): Os11g0484000 (Q2R483)
- Osmerus mordax (Rainbow smelt) (Atherina mordax): apip (C1BJB1)
- Paracoccidioides brasiliensis (strain Pb03): MDE1 (C0S4Z7)
- Paracoccidioides brasiliensis (strain Pb18): MDE1 (C1G3Q0)
- Paracoccidioides lutzii (strain ATCC MYA-826 / Pb01) (Paracoccidioides brasiliensis): MDE1 (C1H861)
- Parastagonospora nodorum (strain SN15 / ATCC MYA-4574 / FGSC 10173) (Glume blotch fungus) (Phaeosphaeria nodorum): MDE1 (Q0UUN6)
- Parvibaculum lavamentivorans (strain DS-1 / DSM 13023 / NCIMB 13966): mtnB (A7HU86)
- Pectobacterium atrosepticum (strain SCRI 1043 / ATCC BAA-672) (Erwinia carotovora subsp. atroseptica): mtnB (Q6D1G1)
- Pectobacterium carotovorum subsp. carotovorum (strain PC1): mtnB (C6DCZ4)
- Penicillium rubens (strain ATCC 28089 / DSM 1075 / NRRL 1951 / Wisconsin 54-1255) (Penicillium chrysogenum): mde1 (B6HNY8)
- Persephonella marina (strain DSM 14350 / EX-H1): mtnB (C0QSI8)
- Physcomitrium patens (Spreading-leaved earth moss) (Physcomitrella patens): PHYPADRAFT_111231 (A9RBS1)
- Picosynechococcus sp. (strain ATCC 27264 / PCC 7002 / PR-6) (Agmenellum quadruplicatum): mtnB (B1XPT3)
- Podospora anserina (strain S / ATCC MYA-4624 / DSM 980 / FGSC 10383) (Pleurage anserina): MDE1 (B2A8X1)
- Populus trichocarpa (Western balsam poplar) (Populus balsamifera subsp. trichocarpa): POPTR_0001s40980g (B9N1F9)
- Pseudoalteromonas translucida (strain TAC 125): mtnB (Q3IJW1)
- Pseudomonas aeruginosa (strain ATCC 15692 / DSM 22644 / CIP 104116 / JCM 14847 / LMG 12228 / 1C / PRS 101 / PAO1): mtnB (Q9I342)
- Pseudomonas aeruginosa (strain LESB58): mtnB (B7UV38)
- Pseudomonas aeruginosa (strain UCBPP-PA14): mtnB (Q02KH3)
- Pseudomonas fluorescens (strain Pf0-1): mtnB (Q3KFI9)
- Pseudomonas paraeruginosa (strain DSM 24068 / PA7) (Pseudomonas aeruginosa (strain PA7)): mtnB (A6V7A8)
- Pseudomonas savastanoi pv. phaseolicola (strain 1448A / Race 6) (Pseudomonas syringae pv. phaseolicola (strain 1448A / Race 6)): mtnB (Q48KM8)
- Pseudomonas syringae pv. syringae (strain B728a): mtnB (Q4ZVC0)
- Pseudomonas syringae pv. tomato (strain ATCC BAA-871 / DC3000): mtnB (Q884P3)
- Pyrenophora tritici-repentis (strain Pt-1C-BFP) (Wheat tan spot fungus) (Drechslera tritici-repentis): mde1 (B2WCB2)
- Pyricularia oryzae (strain 70-15 / ATCC MYA-4617 / FGSC 8958) (Rice blast fungus) (Magnaporthe oryzae): MDE1 (A4RK52)
- Ricinus communis (Castor bean): RCOM_0591060 (B9SQI7)
- Saccharomyces cerevisiae (strain ATCC 204508 / S288c) (Baker's yeast): MDE1 (P47095)
- Saccharomyces cerevisiae (strain AWRI1631) (Baker's yeast): MDE1 (B5VLI6)
- Saccharomyces cerevisiae (strain JAY291) (Baker's yeast): MDE1 (C7GKY0)
- Saccharomyces cerevisiae (strain RM11-1a) (Baker's yeast): MDE1 (B3LQB9)
- Saccharomyces cerevisiae (strain YJM789) (Baker's yeast): MDE1 (A6ZPY9)
- Salmo salar (Atlantic salmon): apip (B5X277)
- Scheffersomyces stipitis (strain ATCC 58785 / CBS 6054 / NBRC 10063 / NRRL Y-11545) (Yeast) (Pichia stipitis): MDE1 (A3LVM9)
- Schizosaccharomyces japonicus (strain yFS275 / FY16936) (Fission yeast): mde1 (B6K0X1)
- Schizosaccharomyces pombe (strain 972 / ATCC 24843) (Fission yeast): mde1 (Q9HE08)
- Sclerotinia sclerotiorum (strain ATCC 18683 / 1980 / Ss-1) (White mold) (Whetzelinia sclerotiorum): mde1 (A7EH92)
- Serratia proteamaculans (strain 568): mtnB (A8GAA8)
- Sodalis glossinidius (strain morsitans): mtnB (Q2NWC8)
- Sorangium cellulosum (strain So ce56) (Polyangium cellulosum (strain So ce56)): mtnB (A9FCX7)
- Sordaria macrospora (strain ATCC MYA-333 / DSM 997 / K(L3346) / K-hell): MDE1 (D1ZJC1)
- Sorghum bicolor (Sorghum) (Sorghum vulgare): SORBIDRAFT_0019s002010 (C6JS30)
- Stenotrophomonas maltophilia (strain K279a): mtnB (B2FPP4)
- Stenotrophomonas maltophilia (strain R551-3): mtnB (B4STR2)
- Sulfurihydrogenibium sp. (strain YO3AOP1): mtnB (B2VAA6)
- Talaromyces marneffei (strain ATCC 18224 / CBS 334.59 / QM 7333) (Penicillium marneffei): mde1 (B6QQ13)
- Talaromyces stipitatus (strain ATCC 10500 / CBS 375.48 / QM 6759 / NRRL 1006) (Penicillium stipitatum): mde1 (B8LXM1)
- Trichoplax adhaerens (Trichoplax reptans): TRIADDRAFT_64275 (B3S866)
- Uncinocarpus reesii (strain UAMH 1704) (Gymnoascus siglerae): MDE1 (C4JKS2)
- Vanderwaltozyma polyspora (strain ATCC 22028 / DSM 70294 / BCRC 21397 / CBS 2163 / NBRC 10782 / NRRL Y-8283 / UCD 57-17) (Kluyveromyces polysporus): MDE1 (A7TET7)
- Vitis vinifera (Grape): VIT_19s0014g02480 (E0CSI1), VIT_12s0028g03470 (E0CTF3)
- Xanthomonas campestris pv. campestris (strain 8004): mtnB (Q4UU51)
- Xanthomonas campestris pv. campestris (strain ATCC 33913 / DSM 3586 / NCPPB 528 / LMG 568 / P 25): mtnB (Q8P9N3)
- Xanthomonas campestris pv. campestris (strain B100): mtnB (B0RSM5)
- Xanthomonas citri pv. citri (strain 306): mtnB (Q8PLG0)
- Xanthomonas euvesicatoria pv. vesicatoria (strain 85-10) (Xanthomonas campestris pv. vesicatoria): mtnB (Q3BUE6)
- Xanthomonas oryzae pv. oryzae (strain KACC10331 / KXO85): mtnB (Q5H0X8)
- Xanthomonas oryzae pv. oryzae (strain MAFF 311018): mtnB (Q2P3W4)
- Xanthomonas oryzae pv. oryzae (strain PXO99A): mtnB1 (B2SM82)
- Xenopus laevis (African clawed frog): apip (Q6NU29)
- Xenopus tropicalis (Western clawed frog) (Silurana tropicalis): apip (Q5FW37)
- Xylella fastidiosa (strain 9a5c): mtnB (Q9PBD5)
- Xylella fastidiosa (strain M12): mtnB (B0U3A4)
- Xylella fastidiosa (strain M23): mtnB (B2I5X2)
- Xylella fastidiosa (strain Temecula1 / ATCC 700964): mtnB (Q87C38)
- Yarrowia lipolytica (strain CLIB 122 / E 150) (Yeast) (Candida lipolytica): MDE1 (Q6CBB0)
- Yersinia enterocolitica serotype O:8 / biotype 1B (strain NCTC 13174 / 8081): mtnB (A1JP13)
- Yersinia pestis (strain Pestoides F): mtnB (A4TPN2)
- Yersinia pestis bv. Antiqua (strain Angola): mtnB (A9R2Z8)
- Yersinia pseudotuberculosis serotype I (strain IP32953): mtnB (Q66E19)
- Yersinia pseudotuberculosis serotype IB (strain PB1/+): mtnB (B2K630)
- Yersinia pseudotuberculosis serotype O:1b (strain IP 31758): mtnB (A7FLL4)
- Yersinia pseudotuberculosis serotype O:3 (strain YPIII): mtnB (B1JIK6)
- Zea mays (Maize): B4G0F3
- Zygosaccharomyces rouxii (Yeast) (Saccharomyces rouxii): MDE1 (C5E0B9)

This is EC 4.2.1.109, methylthioribulose 1-phosphate dehydratase.
Other names: 1-PMT-ribulose dehydratase
Class: Lyases (EC 4.-.-.-) > Carbon-oxygen lyases (EC 4.2.-.-) > Hydro-lyases (EC 4.2.1.-)
Comments:
- This enzyme forms part of the methionine salvage pathway.
